KPNA6: innate immunity interactions
Curated in InnateDB. Organism: Homo sapiens.

- IRF5 interacts with KPNA6 (physical association). pull down, PMID 19108028
- KPNA6 physically interacts with IRF9 (physical interaction). gst pull down, PMID 15175343
- STAT1 physically interacts with KPNA6 (physical interaction). gst pull down, liver cancer cell, PMID 16298512